HDV and HBV life cycles
Interplay between Hepatitis D Virus and the Interferon Response. Zhenfeng Zhang, et al. Viruses. 2020 Nov;12(11):1334. PMC7699955, F2

HDV and HBV life cycles. Right half: HDV life cycle. HDV virions first attach to heparan sulfate proteoglycans (HSPGs) [,,,] and then to the viral receptor sodium tautocholate co-transporting peptide (NTCP) [,]. After membrane fusion, the ribonucleoprotein (RNP) is released into the cytoplasm and further transported to the nucleus where RNA replication occurs [,]. The genome serves as the template for the first rolling circle amplification. The resulting antigenome multimers are cleaved in cis by the intrinsic ribozyme and ligated into circular antigenome monomers [,]. After a second rolling cycle using the antigenome as the template, HDV genome multimers are synthesized and self-cleaved to produce circular HDV genome monomers. The HDV antigenome might be edited by cellular adenosine deaminases acting on RNA 1 (ADAR1), yielding an extended HDAg ORF that produces L-HDAg []. These genomes, with or without ADAR1 editing, are used as the template for mRNA transcription. The mRNAs are translated into S-HDAg and L-HDAg. A portion of the L-HDAg molecules are prenylated for envelope acquirement []. S-HDAg and L-HDAg are transported into the nucleus to regulate virus replication or bind to the genome to form RNP, which is exported to the cytoplasm. Through the interaction between L-HDAg and S-HBsAg, RNP acquires an envelope and is released through the endoplasmic reticulum (ER)–Golgi secretory pathway. Left half: HBV life cycle. After binding to HSPG and NTCP, HBV is internalized through endocytosis []. The fusion of the HBV envelope with the endosome membrane releases the nucleocapsid, which is further transported to the nuclear pore complex (NPC) where rcDNA is imported into the nucleus. The rcDNA is processed into covalently closed circular DNA (cccDNA). This cccDNA serves as the template for HBV mRNAs and pregenomic RNA (pgRNA), with the latter captured in the HBV capsid and reverse-transcribed to the DNA of the progeny virus via HBV polymerase. The progeny HBV is considered to be secreted through a multivesicular body (MVB) []. Notably, HBV DNA might be integrated into cellular chromosomes [,]. These integrates can produce HBV envelope proteins that support HDV packaging [,,,].

Automatic matches of the figure's words to Homo sapiens gene names (unchecked): SLC10A1, RNPC3, NPC1, ERVK-9, ERVK-11, ERVK-19, ADAR
